Homocysteine S-methyltransferase

Organism: Arabidopsis thaliana

Reactions catalysed:
Homocysteine + S-Adenosylmethionine => L-Methionine + Hydrogen Ion + S-Adenosylhomocysteine
Homocysteine + S-Adenosylmethionine => Hydrogen Ion + L-Methionine

Subunits:
Homocysteine S-methyltransferase 1 (HMT-1, UniProt Q9SDL7), EC 2.1.1.10. Catalyzes methyl transfer from S-methylmethionine (SMM) to adenosyl-L-homocysteine (AdoMet). SMM degradation (by HMT-1, HMT-2 and HMT-3) and biosynthesis (by MMT1) constitute the SMM cycle in plants, which is probably required to achieve short term control of AdoMet level.
Homocysteine S-methyltransferase 2 (HMT-2, UniProt Q9M1W4), EC 2.1.1.10. Catalyzes methyl transfer from S-methylmethionine (SMM) to adenosyl-L-homocysteine (AdoMet). SMM degradation (by HMT-1, HMT-2 and HMT-3) and biosynthesis (by MMT1) constitute the SMM cycle in plants, which is probably required to achieve short term control of AdoMet level.